Organisms with evidence: Solanum lycopersicum, Solanum habrochaites, Oryza sativa Japonica Group, Chrysosplenium americanum, Arabidopsis thaliana, Mesembryanthemum crystallinum, Glycine max
Source: MetaCyc

Reaction steps:
1. S-adenosyl-L-methionine + quercetin => H+ + S-adenosyl-L-homocysteine + 3-O-methylquercetin (EC 2.1.1.76)
   enzyme: quercetin 3-O-methyltransferase, gene not recorded (protein flavonol 3-O-methyltransferase)
   enzyme: quercetin 3-O-methyltransferase, gene not recorded; inhibited by S-adenosyl-L-homocysteine (uncompetitive), 3-O-methylquercetin (noncompetitive), N-ethylmaleimide, p-chloromercuribenzoate
   enzyme: quercetin 3-O-methyltransferase [Solanum lycopersicum], encoded by MOMT3
   enzyme: quercetin 3-O-methyltransferase [Solanum habrochaites], encoded by MOMT3
2. S-adenosyl-L-methionine + quercetin => H+ + isorhamnetin + S-adenosyl-L-homocysteine (EC 2.1.1.42)
   enzyme: quercetin 3'-O-methyltransferase [Oryza sativa], encoded by ROMT-15 (Os08g0498100); cofactors: Mg2+
   enzyme: quercetin 3'-O-methyltransferase, gene not recorded (protein flavonol 3'-O-methyltransferase)
   enzyme: quercetin 3'-O-methyltransferase [Solanum habrochaites], encoded by MOMT1 (F2YTN4)
   enzyme: quercetin 3'-O-methyltransferase, gene not recorded; inhibited by p-chloromercuribenzoate, Ni2+
   enzyme: quercetin 3'-O-methyltransferase [Chrysosplenium americanum], encoded by OMT2 (Q42653), OMT1
   enzyme: quercetin 3'-O-methyltransferase [Arabidopsis thaliana], encoded by CCoAOMT7 (At4g26220); cofactors: Mg2+
   enzyme: quercetin 3'-O-methyltransferase [Oryza sativa], encoded by ROMT-9 (Os08g0157500)
   enzyme: quercetin 3'-O-methyltransferase [Mesembryanthemum crystallinum], encoded by PFOMT (Q6YI95); activated by Co2+, Mg2+, Ca2+, Zn2+; inhibited by Cu2+
   enzyme: quercetin 3'-O-methyltransferase [Arabidopsis thaliana], encoded by OMT1
   enzyme: quercetin 3'-O-methyltransferase [Glycine max], encoded by SOMT-9 (SOMT-9)

Genes (9): MOMT3, ROMT-15, MOMT1, OMT2, CCoAOMT7, ROMT-9, PFOMT, OMT1, SOMT-9

The pathway described above is: methylquercetin biosynthesis

Identifier: PWY-6064
Pathway class: Flavonol Biosynthesis
Linked pathways: quercetin -> flavonol biosynthesis
Expected taxonomic range: Tracheophyta; Marchantiophyta; Bryophyta
